Urea Cycle in Homo sapiens
Subsystem of Bordbar2011_TissueSpecific-Hepatocyte_MetabolicNetwork (BioModels MODEL1111070001), a genome-scale metabolic model of Homo sapiens. It holds 5 reactions and 9 genes.

reaction | equation | compartment | EC | gene rule | PMID
argininosuccinate synthase | L-Aspartate + ATP + L-Citrulline → AMP + N(omega)-(L-Arginino)succinate + H+ + Diphosphate | cytoplasm | 6.3.4.5 | NM_000050.3 or NM_054012.2 | -
argininosuccinate lyase | N(omega)-(L-Arginino)succinate ⇌ L-Arginine + Fumarate | cytoplasm | 4.3.2.1 | NM_001024946.1 or NM_001024943.1 or NM_001024944.1 or NM_000048.3 | -
arginase | L-Arginine + H2O → L-Ornithine + Urea | cytoplasm | 3.5.3.1 | NM_000045.2 | -
ornithine decarboxylase | H+ + L-Ornithine → CO2 + Putrescine | cytoplasm | 4.1.1.17 | NM_002539.1 | -
ornithine carbamoyltransferase, mitochondrial | Carbamoyl phosphate + L-Ornithine ⇌ L-Citrulline + H+ + Phosphate | mitochondrion | 2.1.3.3 | NM_000531.3 | -